G2/M DNA damage checkpoint
Signed pathway graph from Reactome. Organism: Homo sapiens.
Genes (3): ATM, CHEK1, CHEK2

ATP activates or gives rise to (+) UniProt:O14757 CHEK1; CHEK2; ADP
CHEK2 activates or gives rise to (+) CHEK2; ADP
UniProt:O14757 CHEK1 activates or gives rise to (+) UniProt:O14757 CHEK1; ADP
ATR-ATRIP activates or gives rise to (+) ADP
UniProt:Q13315 ATM activates or gives rise to (+) ADP